Level of organisation: Cellular
Cell type: Leydig cell
Component: process hormone biosynthetic process (GO:0042446), object Luteinizing hormone (CHEBI:81568), action increased
Upstream events: Decrease, circulating testosterone levels
Downstream events: Increase proliferation, Leydig cell

Name: Increase, Luteinizing hormone (LH)
Key event 414, AOP-Wiki

Part of:
- PPARα activation leading to impaired fertility in adult male rodents (AOP 51, as key event)